Organism: Homo sapiens
Type: enzyme
Location: Cytoplasmic
General function: Involved in phosphoric diester hydrolase activity
Domains: PI-PLC-X (PF00388)

Associated metabolites
Phosphatidylinositol-3,4,5-trisphosphate; PI(16:0/16:0); PI(16:0/16:1(9Z)); PI(16:0/16:2(9Z,12Z)); PI(16:0/18:0); PI(16:0/18:1(11Z)); PI(16:0/18:1(9Z)); PI(16:0/18:2(9Z,12Z)); PI(16:0/20:0); PI(16:0/20:2(11Z,14Z)); PI(16:0/20:3(5Z,8Z,11Z)); PI(16:0/20:3(8Z,11Z,14Z)); PI(16:0/20:4(5Z,8Z,11Z,14Z)); PI(16:0/20:4(8Z,11Z,14Z,17Z)); PI(16:0/22:2(13Z,16Z)); PI(16:0/22:3(10Z,13Z,16Z)); PI(16:0/22:4(10Z,13Z,16Z,19Z)); PI(16:0/22:4(7Z,10Z,13Z,16Z)); PI(16:0/22:5(4Z,7Z,10Z,13Z,16Z)); PI(16:0/22:5(7Z,10Z,13Z,16Z,19Z)); PI(16:1(9Z)/16:0); PI(16:1(9Z)/16:1(9Z)); PI(16:1(9Z)/18:0); PI(16:1(9Z)/18:1(11Z)); PI(16:1(9Z)/18:1(9Z)); PI(16:2(9Z,12Z)/16:0); PI(16:2(9Z,12Z)/18:0); PI(16:2(9Z,12Z)/22:3(10Z,13Z,16Z)); PI(18:0/16:0); PI(18:0/16:1(9Z)); PI(18:0/16:2(9Z,12Z)); PI(18:0/18:0); PI(18:0/18:2(9Z,12Z)); PI(18:0/18:3(6Z,9Z,12Z)); PI(18:0/18:3(9Z,12Z,15Z)); PI(18:0/20:2(11Z,14Z)); PI(18:0/20:3(5Z,8Z,11Z)); PI(18:0/20:3(8Z,11Z,14Z)); PI(18:0/20:4(5Z,8Z,11Z,14Z)); PI(18:0/20:4(8Z,11Z,14Z,17Z)); PI(18:0/22:4(10Z,13Z,16Z,19Z)); PI(18:0/22:4(7Z,10Z,13Z,16Z)); PI(18:0/22:5(4Z,7Z,10Z,13Z,16Z)); PI(18:0/22:5(7Z,10Z,13Z,16Z,19Z)); PI(18:0/22:6(4Z,7Z,10Z,13Z,16Z,19Z)); PI(18:1(11Z)/16:0); PI(18:1(11Z)/16:1(9Z)); PI(18:1(11Z)/18:1(11Z)); PI(18:1(11Z)/18:1(9Z)); PI(18:1(11Z)/18:2(9Z,12Z)); PI(18:1(11Z)/18:3(6Z,9Z,12Z)); PI(18:1(11Z)/18:3(9Z,12Z,15Z)); PI(18:1(11Z)/20:1(11Z)); PI(18:1(11Z)/20:3(5Z,8Z,11Z)); PI(18:1(11Z)/20:3(8Z,11Z,14Z)); PI(18:1(11Z)/20:4(5Z,8Z,11Z,14Z)); PI(18:1(11Z)/20:4(8Z,11Z,14Z,17Z)); PI(18:1(9Z)/16:0); PI(18:1(9Z)/16:1(9Z)); PI(18:1(9Z)/18:1(11Z)); PI(18:1(9Z)/18:1(9Z)); PI(18:1(9Z)/18:2(9Z,12Z)); PI(18:1(9Z)/18:3(6Z,9Z,12Z)); PI(18:1(9Z)/18:3(9Z,12Z,15Z)); PI(18:1(9Z)/20:1(11Z)); PI(18:1(9Z)/20:3(5Z,8Z,11Z)); PI(18:1(9Z)/20:3(8Z,11Z,14Z)); PI(18:1(9Z)/20:4(5Z,8Z,11Z,14Z)); PI(18:1(9Z)/20:4(8Z,11Z,14Z,17Z)); PI(18:2(9Z,12Z)/16:0); PI(18:2(9Z,12Z)/18:0); PI(18:2(9Z,12Z)/18:1(11Z)); PI(18:2(9Z,12Z)/18:1(9Z)); PI(18:2(9Z,12Z)/18:2(9Z,12Z)); PI(18:2(9Z,12Z)/20:0); PI(18:2(9Z,12Z)/20:1(11Z)); PI(18:2(9Z,12Z)/20:2(11Z,14Z)); PI(18:2(9Z,12Z)/20:3(5Z,8Z,11Z)); PI(18:2(9Z,12Z)/20:3(8Z,11Z,14Z)); PI(18:2(9Z,12Z)/22:2(13Z,16Z)); PI(18:2(9Z,12Z)/22:3(10Z,13Z,16Z)); PI(18:3(6Z,9Z,12Z)/18:0); PI(18:3(6Z,9Z,12Z)/18:1(11Z)); PI(18:3(6Z,9Z,12Z)/18:1(9Z)); PI(18:3(6Z,9Z,12Z)/22:3(10Z,13Z,16Z)); PI(18:3(9Z,12Z,15Z)/18:0); PI(18:3(9Z,12Z,15Z)/18:1(11Z)); PI(18:3(9Z,12Z,15Z)/18:1(9Z)); PI(18:3(9Z,12Z,15Z)/22:3(10Z,13Z,16Z)); PI(20:0/16:0); PI(20:0/18:2(9Z,12Z)); PI(20:0/20:3(8Z,11Z,14Z)); PI(20:0/20:4(5Z,8Z,11Z,14Z)); PI(20:1(11Z)/18:1(11Z)); PI(20:1(11Z)/18:1(9Z)); PI(20:1(11Z)/18:2(9Z,12Z)); PI(20:1(11Z)/20:4(5Z,8Z,11Z,14Z)); PI(20:1(11Z)/20:4(8Z,11Z,14Z,17Z)); PI(20:2(11Z,14Z)/16:0); PI(20:2(11Z,14Z)/18:0); PI(20:2(11Z,14Z)/18:2(9Z,12Z)); PI(20:2(11Z,14Z)/20:2(11Z,14Z)); PI(20:3(5Z,8Z,11Z)/16:0); PI(20:3(5Z,8Z,11Z)/18:0); PI(20:3(5Z,8Z,11Z)/18:1(11Z)); PI(20:3(5Z,8Z,11Z)/18:1(9Z)); PI(20:3(5Z,8Z,11Z)/18:2(9Z,12Z)); PI(20:3(5Z,8Z,11Z)/20:3(5Z,8Z,11Z)); PI(20:3(5Z,8Z,11Z)/20:3(8Z,11Z,14Z)); PI(20:3(8Z,11Z,14Z)/16:0); PI(20:3(8Z,11Z,14Z)/18:0); PI(20:3(8Z,11Z,14Z)/18:1(11Z)); PI(20:3(8Z,11Z,14Z)/18:1(9Z)); PI(20:3(8Z,11Z,14Z)/18:2(9Z,12Z)); PI(20:3(8Z,11Z,14Z)/20:3(5Z,8Z,11Z)); PI(20:3(8Z,11Z,14Z)/20:3(8Z,11Z,14Z)); PI(20:4(5Z,8Z,11Z,14Z)/16:0); PI(20:4(5Z,8Z,11Z,14Z)/18:0); PI(20:4(5Z,8Z,11Z,14Z)/18:1(11Z)); PI(20:4(5Z,8Z,11Z,14Z)/18:1(9Z)); PI(20:4(5Z,8Z,11Z,14Z)/20:0); PI(20:4(5Z,8Z,11Z,14Z)/20:1(11Z)); PI(20:4(8Z,11Z,14Z,17Z)/16:0); PI(20:4(8Z,11Z,14Z,17Z)/18:0); PI(20:4(8Z,11Z,14Z,17Z)/18:1(11Z)); PI(20:4(8Z,11Z,14Z,17Z)/18:1(9Z)); PI(20:4(8Z,11Z,14Z,17Z)/20:0); PI(20:4(8Z,11Z,14Z,17Z)/20:1(11Z)); PI(22:2(13Z,16Z)/16:0); PI(22:2(13Z,16Z)/18:2(9Z,12Z)); PI(22:3(10Z,13Z,16Z)/16:0); PI(22:3(10Z,13Z,16Z)/16:2(9Z,12Z)); PI(22:3(10Z,13Z,16Z)/18:2(9Z,12Z)); PI(22:3(10Z,13Z,16Z)/18:3(6Z,9Z,12Z)); PI(22:3(10Z,13Z,16Z)/18:3(9Z,12Z,15Z)); PI(22:4(10Z,13Z,16Z,19Z)/16:0); PI(22:4(10Z,13Z,16Z,19Z)/18:0); PI(22:4(7Z,10Z,13Z,16Z)/16:0); PI(22:4(7Z,10Z,13Z,16Z)/18:0); PI(22:5(4Z,7Z,10Z,13Z,16Z)/16:0); PI(22:5(4Z,7Z,10Z,13Z,16Z)/18:0); PI(22:5(7Z,10Z,13Z,16Z,19Z)/16:0); PI(22:5(7Z,10Z,13Z,16Z,19Z)/18:0); PI(22:6(4Z,7Z,10Z,13Z,16Z,19Z)/18:0); PIP(16:0/22:4(10Z,13Z,16Z,19Z)); PIP(16:0/18:0); PIP(16:0/18:1(11Z)); PIP[3'](16:0/18:1(9Z)); PIP(16:0/18:2(9Z,12Z)); PIP(16:0/20:1(11Z)); PIP(16:0/20:2(11Z,14Z)); PIP(16:0/20:3(5Z,8Z,11Z)); PIP(16:0/20:3(8Z,11Z,14Z)); PIP(16:0/20:4(5Z,8Z,11Z,14Z)); PIP(16:0/20:4(8Z,11Z,14Z,17Z)); PIP(16:0/22:2(13Z,16Z)); PIP(16:0/22:4(7Z,10Z,13Z,16Z)); PIP(16:0/22:5(4Z,7Z,10Z,13Z,16Z)); PIP(16:0/22:5(7Z,10Z,13Z,16Z,19Z)); PIP(16:1(9Z)/16:1(9Z)); PIP(16:1(9Z)/18:0); PIP(16:1(9Z)/18:1(11Z)); PIP(16:1(9Z)/18:1(9Z)); PIP(16:2(9Z,12Z)/16:0); PIP(16:2(9Z,12Z)/18:0); PIP(16:2(9Z,12Z)/22:3(10Z,13Z,16Z)); PIP(18:0/16:0); PIP(18:0/16:1(9Z)); PIP(18:0/16:2(9Z,12Z)); PIP(18:0/18:1(11Z)); PIP(18:0/18:1(9Z)); PIP(18:0/18:2(9Z,12Z)); PIP(18:0/18:3(6Z,9Z,12Z)); PIP(18:0/18:3(9Z,12Z,15Z)); PIP(18:0/20:3(5Z,8Z,11Z)); PIP(18:0/20:3(8Z,11Z,14Z)); PIP(18:0/20:4(5Z,8Z,11Z,14Z)); PIP(18:0/20:4(8Z,11Z,14Z,17Z)); PIP(18:1(11Z)/16:0); PIP(18:1(11Z)/16:1(9Z)); PIP(18:1(11Z)/18:0); PIP(18:1(11Z)/18:1(11Z)); PIP(18:1(11Z)/18:1(9Z)); PIP(18:1(11Z)/18:2(9Z,12Z)); PIP(18:1(11Z)/18:3(6Z,9Z,12Z)); PIP(18:1(11Z)/20:3(5Z,8Z,11Z)); PIP(18:1(11Z)/20:3(8Z,11Z,14Z)); PIP(18:1(11Z)/20:4(5Z,8Z,11Z,14Z)); PIP(18:1(11Z)/20:4(8Z,11Z,14Z,17Z)); PIP(18:1(15Z)/20:1(11Z)); PIP(18:1(9Z)/16:0); PIP(18:1(9Z)/16:1(9Z)); PIP(18:1(9Z)/18:0); PIP(18:1(9Z)/18:1(11Z)); PIP(18:1(9Z)/18:1(9Z)); PIP(18:1(9Z)/18:2(9Z,12Z)); PIP(18:1(9Z)/20:1(11Z)); PIP(18:1(9Z)/20:3(5Z,8Z,11Z)); PIP(18:1(9Z)/20:3(8Z,11Z,14Z)); PIP(18:1(9Z)/20:4(5Z,8Z,11Z,14Z)); PIP(18:1(9Z)/20:4(8Z,11Z,14Z,17Z)); PIP(18:1(9Z)/18:3(6Z,9Z,12Z)); PIP(18:2(9Z,12Z)/16:0); PIP(18:2(9Z,12Z)/18:0); PIP(18:2(9Z,12Z)/18:1(11Z)); PIP(18:2(9Z,12Z)/18:1(9Z)); PIP(18:2(9Z,12Z)/18:2(9Z,12Z)); PIP(18:2(9Z,12Z)/20:0); PIP(18:2(9Z,12Z)/20:1(11Z)); PIP(18:2(9Z,12Z)/20:2(11Z,14Z)); PIP(18:2(9Z,12Z)/20:3(5Z,8Z,11Z)); PIP(18:2(9Z,12Z)/20:3(8Z,11Z,14Z)); PIP(18:3(6Z,9Z,12Z)/18:0); PIP(18:3(6Z,9Z,12Z)/18:1(11Z)); PIP(18:3(6Z,9Z,12Z)/18:1(9Z)); PIP(18:3(9Z,12Z,15Z)/18:0); PIP(20:0/18:2(9Z,12Z)); PIP(20:1(11Z)/16:0); PIP(20:1(11Z)/18:1(11Z)); PIP(20:1(11Z)/18:1(9Z)); PIP(20:1(11Z)/18:2(9Z,12Z)); PIP(20:2(11Z,14Z)/18:0); PIP(20:2(11Z,14Z)/16:0); PIP(20:2(11Z,14Z)/18:2(9Z,12Z)); PIP(20:3(5Z,8Z,11Z)/16:0); PIP(20:3(5Z,8Z,11Z)/18:0); PIP(20:3(5Z,8Z,11Z)/18:1(11Z)); PIP(20:3(5Z,8Z,11Z)/18:1(9Z)); PIP(20:3(5Z,8Z,11Z)/18:2(9Z,12Z)); PIP(20:3(8Z,11Z,14Z)/16:0); PIP(20:3(8Z,11Z,14Z)/18:0); PIP(20:3(8Z,11Z,14Z)/18:1(11Z)); PIP(20:3(8Z,11Z,14Z)/18:1(9Z)); PIP(20:3(8Z,11Z,14Z)/18:2(9Z,12Z)); PIP(20:4(5Z,8Z,11Z,14Z)/16:0); PIP(20:4(5Z,8Z,11Z,14Z)/18:0); PIP(20:4(5Z,8Z,11Z,14Z)/18:1(11Z)); PIP(20:4(5Z,8Z,11Z,14Z)/18:1(9Z)); PIP(20:4(8Z,11Z,14Z,17Z)/16:0); PIP(20:4(8Z,11Z,14Z,17Z)/18:0); PIP(20:4(8Z,11Z,14Z,17Z)/18:1(11Z)); PIP(20:4(8Z,11Z,14Z,17Z)/18:1(9Z)); PIP(22:2(13Z,16Z)/16:0); PIP(22:3(10Z,13Z,16Z)/16:2(9Z,12Z)); PIP(22:4(10Z,13Z,16Z,19Z)/16:0); PIP(22:4(7Z,10Z,13Z,16Z)/16:0); PIP(22:5(4Z,7Z,10Z,13Z,16Z)/16:0); PIP(22:5(7Z,10Z,13Z,16Z,19Z)/16:0); PIP2(16:0/16:0); PIP2(16:0/16:1(9Z)); PIP2(16:0/16:2(9Z,12Z)); PIP2(16:0/18:0); PIP2(16:0/18:1(11Z)); PIP2(16:0/18:1(9Z)); PIP2(16:0/18:2(9Z,12Z)); PIP2(16:0/20:1(11Z)); PIP2(16:0/20:2(11Z,14Z)); PIP2(16:0/20:3(5Z,8Z,11Z)); PIP2(16:0/20:3(8Z,11Z,14Z)); PIP2(16:0/20:4(5Z,8Z,11Z,14Z)); PIP2(16:0/20:4(8Z,11Z,14Z,17Z)); PIP2(16:0/22:2(13Z,16Z)); PIP2(16:0/22:3(10Z,13Z,16Z)); PIP2(16:0/22:4(10Z,13Z,16Z,19Z)); PIP2(16:0/22:4(7Z,10Z,13Z,16Z)); PIP2(16:0/22:5(4Z,7Z,10Z,13Z,16Z)); PIP2(16:0/22:5(7Z,10Z,13Z,16Z,19Z)); PIP2(16:1(9Z)/16:0); PIP2(16:1(9Z)/16:1(9Z)); PIP2(16:1(9Z)/18:0); PIP2(16:1(9Z)/18:1(11Z)); PIP2(16:1(9Z)/18:1(9Z)); PIP2(16:2(9Z,12Z)/16:0); PIP2(16:2(9Z,12Z)/18:0); PIP2(16:2(9Z,12Z)/22:3(10Z,13Z,16Z)); PIP2(18:0/16:0); PIP2(18:0/16:1(9Z)); PIP2(18:0/16:2(9Z,12Z)); PIP2(18:0/18:1(11Z)); PIP2(18:0/18:1(9Z)); PIP2(18:0/18:2(9Z,12Z)); PIP2(18:0/18:3(6Z,9Z,12Z)); PIP2(18:0/18:3(9Z,12Z,15Z)); PIP2(18:0/20:2(11Z,14Z)); PIP2(18:0/20:3(5Z,8Z,11Z)); PIP2(18:0/20:3(8Z,11Z,14Z)); PIP2(18:0/20:4(5Z,8Z,11Z,14Z)); PIP2(18:0/20:4(8Z,11Z,14Z,17Z)); PIP2(18:1(11Z)/16:0); PIP2(18:1(11Z)/16:1(9Z)); PIP2(18:1(11Z)/18:0); PIP2(18:1(11Z)/18:1(11Z)); PIP2(18:1(11Z)/18:1(9Z)); PIP2(18:1(11Z)/18:2(9Z,12Z)); PIP2(18:1(11Z)/18:3(6Z,9Z,12Z)); PIP2(18:1(11Z)/18:3(9Z,12Z,15Z)); PIP2(18:1(11Z)/20:1(11Z)); PIP2(18:1(11Z)/20:3(5Z,8Z,11Z)); PIP2(18:1(11Z)/20:3(8Z,11Z,14Z)); PIP2(18:1(11Z)/20:4(5Z,8Z,11Z,14Z)); PIP2(18:1(11Z)/20:4(8Z,11Z,14Z,17Z)); PIP2(18:1(9Z)/16:0); PIP2(18:1(9Z)/16:1(9Z)); PIP2(18:1(9Z)/18:0); PIP2(18:1(9Z)/18:1(11Z)); PIP2(18:1(9Z)/18:1(9Z)); PIP2(18:1(9Z)/18:2(9Z,12Z)); PIP2(18:1(9Z)/18:3(6Z,9Z,12Z)); PIP2(18:1(9Z)/18:3(9Z,12Z,15Z)); PIP2(18:1(9Z)/20:1(11Z)); PIP2(18:1(9Z)/20:3(5Z,8Z,11Z)); PIP2(18:1(9Z)/20:3(8Z,11Z,14Z)); PIP2(18:1(9Z)/20:4(5Z,8Z,11Z,14Z)); PIP2(18:1(9Z)/20:4(8Z,11Z,14Z,17Z)); PIP2(18:2(9Z,12Z)/16:0); PIP2(18:2(9Z,12Z)/18:0); PIP2(18:2(9Z,12Z)/18:1(11Z)); PIP2(18:2(9Z,12Z)/18:1(9Z)); PIP2(18:2(9Z,12Z)/18:2(9Z,12Z)); PIP2(18:2(9Z,12Z)/20:0); PIP2(18:2(9Z,12Z)/20:1(11Z)); PIP2(18:2(9Z,12Z)/20:2(11Z,14Z)); PIP2(18:2(9Z,12Z)/20:3(5Z,8Z,11Z)); PIP2(18:2(9Z,12Z)/20:3(8Z,11Z,14Z)); PIP2(18:3(6Z,9Z,12Z)/18:0); PIP2(18:3(6Z,9Z,12Z)/18:1(11Z)); PIP2(18:3(6Z,9Z,12Z)/18:1(9Z)); PIP2(18:3(9Z,12Z,15Z)/18:0); PIP2(18:3(9Z,12Z,15Z)/18:1(11Z)); PIP2(18:3(9Z,12Z,15Z)/18:1(9Z)); PIP2(20:0/18:2(9Z,12Z)); PIP2(20:1(11Z)/16:0); PIP2(20:1(11Z)/18:1(11Z)); PIP2(20:1(11Z)/18:1(9Z)); PIP2(20:1(11Z)/18:2(9Z,12Z)); PIP2(20:2(11Z,14Z)/16:0); PIP2(20:2(11Z,14Z)/18:0); PIP2(20:2(11Z,14Z)/18:2(9Z,12Z)); PIP2(20:3(5Z,8Z,11Z)/16:0); PIP2(20:3(5Z,8Z,11Z)/18:0); PIP2(20:3(5Z,8Z,11Z)/18:1(11Z)); PIP2(20:3(5Z,8Z,11Z)/18:1(9Z)); PIP2(20:3(5Z,8Z,11Z)/18:2(9Z,12Z)); PIP2(20:3(8Z,11Z,14Z)/16:0); PIP2(20:3(8Z,11Z,14Z)/18:0); PIP2(20:3(8Z,11Z,14Z)/18:1(11Z)); PIP2(20:3(8Z,11Z,14Z)/18:1(9Z)); PIP2(20:3(8Z,11Z,14Z)/18:2(9Z,12Z)); PIP2(20:4(5Z,8Z,11Z,14Z)/16:0); PIP2(20:4(5Z,8Z,11Z,14Z)/18:0); PIP2(20:4(5Z,8Z,11Z,14Z)/18:1(11Z)); PIP2(20:4(5Z,8Z,11Z,14Z)/18:1(9Z)); PIP2(20:4(8Z,11Z,14Z,17Z)/16:0); PIP2(20:4(8Z,11Z,14Z,17Z)/18:0); PIP2(20:4(8Z,11Z,14Z,17Z)/18:1(11Z)); PIP2(20:4(8Z,11Z,14Z,17Z)/18:1(9Z)); PIP2(22:2(13Z,16Z)/16:0); PIP2(22:3(10Z,13Z,16Z)/16:0); PIP2(22:3(10Z,13Z,16Z)/16:2(9Z,12Z)); PIP2(22:4(10Z,13Z,16Z,19Z)/16:0); PIP2(22:4(7Z,10Z,13Z,16Z)/16:0); PIP2(22:5(4Z,7Z,10Z,13Z,16Z)/16:0); PIP2(22:5(7Z,10Z,13Z,16Z,19Z)/16:0); PIP3(16:0/16:0); PIP3(16:0/16:1(9Z)); PIP3(16:0/18:1(11Z)); PIP3(16:0/18:1(9Z)); PIP3(18:0/16:1(9Z)); PIP3(18:0/18:1(11Z)); PIP3(18:0/18:1(9Z)); PIP3(18:1(11Z)/18:1(11Z)); PIP3(18:1(11Z)/18:1(9Z)); PIP3(18:1(11Z)/20:3(5Z,8Z,11Z)); PIP3(18:1(11Z)/20:3(8Z,11Z,14Z)); PIP3(18:1(9Z)/18:1(11Z)); PIP3(18:1(9Z)/18:1(9Z)); PIP3(18:1(9Z)/20:3(5Z,8Z,11Z)); PIP3(18:1(9Z)/20:3(8Z,11Z,14Z)); PIP3(18:2(9Z,12Z)/20:1(11Z))

Gene Ontology
Function: hydrolase activity, acting on ester bonds; phosphoric ester hydrolase activity; hydrolase activity; catalytic activity; lipase activity; phospholipase activity; phosphoric diester hydrolase activity; phospholipase c activity
Process: primary metabolic process; metabolic process; lipid metabolic process; intracellular signaling pathway; signaling; signaling pathway

References
PMID 14702039, PMID 15489334, PMID 17924679

Protein: PI-PLC X domain-containing protein 2 (gene PLCXD2, UniProt Q0VAA5, HMDBP04453, locus 3q13.2)